iSFV_1184: Transport Outer Membrane
Organism: Shigella flexneri 5 str. 8401
1 reaction and 5 genes.

- H+ [periplasm] + Salmochelin-S4-Fe-III [extracellular space] -> H+ [cytosol] + Salmochelin-S4-Fe-III [periplasm]. Salmochelin S4 Fe III transport via ton system extracellular, encoded by (fepA or cirA) and (tonB and exbD and exbB).